OptFlux repository model iCyj826: Carbon fixation in photosynthetic organisms
Organism: an organism that the file does not name
6 reactions and 11 genes.
The model file names no subsystems; reactions are grouped by the subsystem or pathway that their identifiers have in BiGG, VMH, KEGG or MetaCyc, so a group may be only a fragment of its pathway.

1. D-Ribulose 1,5-bisphosphate carboxy-lyase (dimerizing), EC 4.1.1.39
   H2O + CO2 + D-Ribulose 1,5-bisphosphate <=> 2 H+ + 2 3-Phosphoglycerate  (carboxysome)
   Genes: (Cyan7822_2899) and (Cyan7822_2901)

2. ATP:D-ribulose-5-phosphate 1-phosphotransferase, EC 2.7.1.19
   ATP + D-Ribulose5-phosphate => H+ + ADP + D-Ribulose 1,5-bisphosphate  (cytosol)
   Genes: Cyan7822_0374

3. Sedoheptulose 1,7-bisphosphate D-glyceraldehyde-3-phosphate-lyase, EC 4.1.2.13
   Sedoheptulose 1,7-bisphosphate <=> Glycerone-phosphate + D-Erythrose4-phosphate  (cytosol)
   Genes: Cyan7822_1659 or Cyan7822_1612

4. D-Fructose 6-phosphate:D-glyceraldehyde-3-phosphate glycolaldehyde, EC 2.2.1.1
   D-fructose-6-phosphate + Glyceraldehyde3-phosphate <=> D-Erythrose4-phosphate + D-Xylulose5-phosphate  (cytosol)
   Genes: Cyan7822_1962 or Cyan7822_1076

5. Sedoheptulose 1,7-bisphosphate 1-phosphohydrolase, EC 3.1.3.37
   H2O + Sedoheptulose 1,7-bisphosphate => Phosphate + Sedoheptulose7-phosphate  (cytosol)
   Genes: (Cyan7822_4171) or (Cyan7822_2919)

6. D-Fructose-6-phosphate D-erythrose-4-phosphate-lyase, EC 4.1.2.22
   Phosphate + D-fructose-6-phosphate => H2O + D-Erythrose4-phosphate + Acetylphosphate  (cytosol)
   Genes: Cyan7822_2283 or Cyan7822_4422

Genes: Cyan7822_2899, Cyan7822_2901, Cyan7822_0374, Cyan7822_1659, Cyan7822_1612, Cyan7822_4171, Cyan7822_2919, Cyan7822_2283, Cyan7822_4422, Cyan7822_1962, Cyan7822_1076